MUTYH (mutY homolog (E. coli))
Signalling relations curated in SPIKE. Organism: Homo sapiens.

- Member of: DNA glycosylases (family)
- Upstream: 911-complex activates (+) MUTYH by physical interaction [Zharkov 2008, PMID 18259689]
- Interacts with: APEX1 (IP) [PMID 16189514]; RPA1 (IP) [PMID 11092888]; MutS-alpha complex (IP) [PMID 11801590]; PCNA (IP) [PMID 16189514, 19153658]; LRSAM1 (IP) [PMID 16169070, 16713569]